Docosahexaenoic Acids
Bos taurus, Comparative Toxicogenomics Database, MeSH D004281

Interactions in context:
- ALB protein inhibits the reaction [Docosahexaenoic Acids results in increased abundance of 1,N(2)-propanodeoxyguanosine] (PMID 19341237)
- [Docosahexaenoic Acids co-treated with ferrous sulfate co-treated with Ascorbic Acid] affects the metabolism of ALB protein (PMID 16582421)
- ALOX12 protein affects the metabolism of Docosahexaenoic Acids (PMID 8305483)
